Causal activity model. Organism: Danio rerio.

1. activity of serpine3 [mutant phenotype: PMID 35727138]
   occurs in: retina [PMID 35727138]
   is causally upstream of or within step 2 (camera-type eye development) [mutant phenotype: PMID 35727138]

2. camera-type eye development
   occurs in: retina [PMID 35727138]

Gene products: serpine3

Model: camera-type eye development enabled by serpine3 Drer